# Autographiviridae exonuclease
KEGG ortholog K21526
Symbol: gp6
EC: 3.1.11.3

## Functional classification
KEGG Orthology (KO) > Brite Hierarchies > Viral protein families > Viral proteins
Enzymes > 3. Hydrolases > 3.1  Acting on ester bonds > 3.1.11  Exodeoxyribonucleases producing 5'-phosphomonoesters > 3.1.11.3  exodeoxyribonuclease (lambda-induced)
Viral proteins > dsDNA viruses (phages) > Escherichia phage

## References
Serwer P et al. Role of gene 6 exonuclease in the replication and packaging of bacteriophage T7 DNA. J Mol Biol 215:287-99 (1990) PMID:2170664
Son M and Serwer P. Role of exonuclease in the specificity of bacteriophage T7 DNA packaging. Virology 190:824-33 (1992) PMID:1325707
